MNXR178893: TRANS-RXNAVI-26524.ce.brachyexp.CPD-9388_CPD-9388

Reaction: PMF [side 1] + beta-colitopyranose [side 1] = PMF [side 2] + beta-colitopyranose [side 2]
Mass and charge balanced. Transport between compartments.
Compounds:
- PMF (MNXM01; mnx:PMF), H, charge 1, SMILES [H+]
- beta-colitopyranose (MNXM734831; metacycM:CPD-9388), C6H12O4, charge 0, SMILES C[C@@H]1O[C@H](O)[C@@H](O)C[C@@H]1O

The same reaction in each source database:
- ModelSEED rxn29607 (TRANS-RXNAVI-26524.ce.brachyexp.CPD-9388_CPD-9388): H+ [outside] + Colitose [outside] = H+ [inside] + Colitose [inside]
